# CelR2 regulon

Organism: Vibrio fischeri ES114
Source: RegPrecise 3
Regulator type: Transcription factor
Regulation mode: repressor
Size: 6 genes in 1 operons
Method: comparative genomics reconstruction; positions are relative to the first gene's start codon

Regulated operons:
Operon celF-celE-bglA-glk-celG-celR2
  Sites: ATATGTAACCGGTTACTGAA at -85 (score 6.3); TACTGAAACCGGTTACATTT at -72 (score 6.2)
  celF (VF_0603): PTS system, cellobiose-specific IIC component (EC 2.7.1.69)
  celE (VF_0604): PTS system, cellobiose-specific IIB component (EC 2.7.1.69)
  bglA (VF_0605): 6-phospho-beta-glucosidase (EC 3.2.1.86)
  glk (VF_0606): Glucokinase, ROK family (EC 2.7.1.2)
  celG (VF_0607): PTS system, cellobiose-specific IIA component (EC 2.7.1.69)
  celR2 (VF_0608): Transcriptional regulator for cellobiose utilization, LacI family

Biological process: Cellobiose utilization
Effector: Cellobiose-6-phosphate
Regulator family: LacI
Regulator locus tag: VF_0608
Regulog: CelR2 - Vibrionales
